Caption: Schematic representation of the specific crtYB gene inactivation approach by single (A) and double (B) crossover. Prior to the introduction in X. dendrorhous by electrotransformation, the plasmids pPR16 and pPR19F were linearized with the endonucleases BstXI and EcoRI, respectively. SI, site of insertion (the insert was a blunted EcoRI fragment in a blunted BstXI site) (Table ).
Paper: Metabolic Engineering of the Carotenoid Biosynthetic Pathway in the Yeast Xanthophyllomyces dendrorhous (Phaffia rhodozyma). Jan C. Verdoes, et al. Appl Environ Microbiol. 2003 Jul;69(7):3728-3738. PMC165150, F2
Pathway figure: Schematic representation of the specific crtYB gene inactivation approach by single (A) and double (B) crossover
